Compound: Alkylated DNA
KEGG compound C00871

Properties
Formula: C10H17O8PR2(C5H8O5PR)n

Cross-references
PubChem: 4128
